Left side:
- (7aS)-7a-methyl-1,5-dioxo-2,3,5,6,7,7a-hexahydro-1H-indene-carboxyl-CoA [(7aS)-7a-methyl-1,5-dioxo-2,3,5,6,7,7a-hexahydro-1H-indene-carboxyl-CoA(4−)]: CHEBI:167100; formula C32H42N7O19P3S, charge -4; SMILES CC(C)(COP(=O)([O-])OP(=O)([O-])OC[C@H]1O[C@@H](n2cnc3c(N)ncnc32)[C@H](O)[C@@H]1OP(=O)([O-])[O-])[C@@H](O)C(=O)NCCC(=O)NCCSC(=O)C1=C2CCC(=O)[C@@]2(C)CCC1=O
- H2O [water]: CHEBI:15377; formula H2O, charge 0; SMILES O
Right side:
- (3E)-2-(2-carboxylatoethyl)-3-methyl-6-oxocyclohex-1-ene-1-carboxyl-CoA [(3E)-2-(2-carboxylatoethyl)-3-methyl-6-oxocyclohex-1-ene-1-carboxyl-CoA(5−)]: CHEBI:167101; formula C32H43N7O20P3S, charge -5; SMILES C[C@@H]1CCC(=O)C(C(=O)SCCNC(=O)CCNC(=O)[C@H](O)C(C)(C)COP(=O)([O-])OP(=O)([O-])OC[C@H]2O[C@@H](n3cnc4c(N)ncnc43)[C@H](O)[C@@H]2OP(=O)([O-])[O-])=C1CCC(=O)[O-]
- H(+) [hydron]: CHEBI:15378; formula H, charge 1; SMILES [H+]
Reaction SMILES (left to right): CC(C)(COP(=O)([O-])OP(=O)([O-])OC[C@H]1O[C@@H](N2C=NC3=C2N=CN=C3N)[C@H](O)[C@@H]1OP(=O)([O-])[O-])[C@@H](O)C(=O)NCCC(=O)NCCSC(=O)/C1=C2\CCC(=O)[C@@]2(C)CCC1=O.[H]O[H]>>C[C@@H]1CCC(=O)C(C(=O)SCCNC(=O)CCNC(=O)[C@H](O)C(C)(C)COP(=O)([O-])OP(=O)([O-])OC[C@H]2O[C@@H](N3C=NC4=C3N=CN=C4N)[C@H](O)[C@@H]2OP(=O)([O-])[O-])=C1CCC(=O)[O-].[H+]
Status: approved, chemically balanced.

Enzymes curated in Swiss-Prot (2 proteins, 2 organisms):
- Rhodococcus jostii (strain RHA1): echA20, (7aS)-7a-methyl-1,5-dioxo-2,3,5,6,7,7a-hexahydro-1H-indene-carboxyl-CoA hydrolase (Q0S7P8; physiological direction left-to-right; experimental; PMID:28377529)
- Mycobacterium tuberculosis (strain ATCC 25618 / H37Rv): echA20, (7aS)-7a-methyl-1,5-dioxo-2,3,5,6,7,7a-hexahydro-1H-indene-carboxyl-CoA hydrolase (I6Y3U6; physiological direction left-to-right; by similarity)

Literature: PMID:28377529

These participants make up RHEA:66360: (7aS)-7a-methyl-1,5-dioxo-2,3,5,6,7,7a-hexahydro-1H-indene-carboxyl-CoA + H2O = (3E)-2-(2-carboxylatoethyl)-3-methyl-6-oxocyclohex-1-ene-1-carboxyl-CoA + H(+)
Cross-references: MetaCyc RXN-19798
